EC 3.1.26.5: ribonuclease P (BRENDA) (part 9 of 16)
Reaction: endonucleolytic cleavage of RNA, removing 5'-extranucleotides from tRNA precursor

Function (continued):
- physiological function (RNase P is an essential enzyme that catalyzes the 5' endonucleolytic cleavage of pre-tRNAs. RNase MRP, a variant of RNase P that has evolved to participate in ribosomal RNA processing, is also involved in turnover of specific messenger RNAs. RNase P and RNase MRP have eight proteins in common, with the RNA subunits being related but diverged. RNase P has one distinctive protein subunit (Rpr2p), while RNase MRP has two (Snm1p, Rmp1p). Nuclear RNase P is involved in a pathway for alternative maturation of intron-encoded box C/D snoRNAs); Saccharomyces cerevisiae [Marvin 2009]
- physiological function (RNase P is required in all free-living cells, RNase P is encoded even in the most compact bacterial genome of Mycoplasma genitalium); Mycoplasma genitalium [McClain 2010a]
- physiological function (RNase P is the endonuclease that removes 5' extensions from tRNA precursors, an early and essential step in tRNA biogenesis. PRORP1 Is able to substitute for Saccharomyces cerevisiae strain BY4743 nuclear RNase P in vivo, the inherently different physical qualities of the two enzyme forms are not reflected in a basically different functionality); Trypanosoma brucei [Taschner 2012]
- physiological function (RNase P plays a role in precursor tRNA processing); Mus musculus, Escherichia coli, Homo sapiens, Saccharomyces cerevisiae, Methanothermobacter thermautotrophicus, Pyrococcus furiosus, Saccharolobus solfataricus, Mycoplasmopsis fermentans, [Candida] glabrata [Jarrous 2010]
- physiological function (RNase P processes tRNAs by cleavage of precursor-tRNAs. RNase P is a ribozyme. The RNA component catalyzes tRNA maturation in vitro without proteins); Escherichia coli, Geobacillus stearothermophilus, Agrobacterium tumefaciens [Kazantsev 2011]
- physiological function (Salmonella can efficiently deliver RNase P-based ribozyme sequence in specific human cells, leading to substantial ribozyme expression and effective inhibition of viral infection: targeted gene delivery of RNase P ribozyme by Salmonella to human cytomegalovirus-infected cells results in effective inhibition of viral gene expression and replication. Functional RNase P ribozyme (M1GS RNA) that targets the overlapping mRNA region of two human cytomegalovirus capsid proteins, the capsid scaffolding protein and assemblin, which are essential for viral capsid formation. A reduction of 87-90% in viral capsid scaffolding protein expression and a reduction of about 5000fold in viral growth in cells that are treated with Salmonella carrying the sequence of the functional ribozyme); synthetic construct [Bai 2010]
- physiological function (an in vitro transcribed RNase P RNA is catalytically active); Salmonella enterica subsp. enterica serovar Typhimurium [McClain 2010a]
- physiological function (assembly of the mature RNase P RNA with its cognate protein subunit ensures longevity of the holoenzyme complex in vivo. Increased growth rate of the organism coincides with increased RNase P RNA copy number); Escherichia coli [McClain 2010a]
- physiological function (binding of RPP29 to RPP21 involves binding-coupled folding and stabilization of interfacial structures in RPP29. When bound to its partner, RPP21 adopts the same overall L-shaped structure observed in the free protein: a long arm containing the two N-terminal alpha-helices, a short-arm made up of the C-terminal beta-sheet comprising the zinc ribbon, and a central linker connecting the two domains. In the complex, helix alpha1 of RPP21 extends through residues 9-17, indicating that binding is associated with induced fit in RPP21 as well. The N-terminal region of RPP29 extends in an antiparallel fashion along RPP21 helix alpha1. RPP29 beta2 interacts with both helices of RPP21 in the center of the interface, and the C-terminal helix of RPP29 stabilizes the end of RPP21 helix alpha2. The RPP21RPP29 complex is localized to the specificity domain of the RNase P RNA. Sm-like core of RPP29 is essentially unchanged by RPP21 binding); Pyrococcus furiosus [Xu 2009]
- physiological function (in the presence of the RPP29RPP21 complex, the paired regions P9, P10/11, and P12 in the S-domain are protected from V1 cleavage, while no protection by RPP29RPP21 complex is observed in the C-domain); Methanocaldococcus jannaschii [Xu 2009]
- physiological function (maturation of tRNA depends on a single endonuclease, ribonuclease P, to remove highly variable 5' leader sequences from precursor tRNA transcripts); Escherichia coli [Niland 2016]
- physiological function (mitochondrial RNase P RNA is primitive and recognizably similar to those of alpha-proteobacteria, the ancestors of mitochondria); Reclinomonas americana [Ellis 2009]
- physiological function (native nuclear RNase P has an RNase P RNA plus nine RNase P proteins. All subunits are essential for RNase P activity and cell viability. Only the nuclear-encoded RPM2 is known and shown genetically to be required for mitochondrial RNase P activity); Saccharomyces cerevisiae [Lai 2010a]
- physiological function (native nuclear RNase P has an RNase P RNA plus ten RNase P proteins. The protein-only mitochondrial RNase P is composed of three proteins (MRPP1-MRPP3). MRPP1, which methylates G9 of tRNAs, may be responsible for substrate recognition. RNase P RNA is weakly active without RNase P proteins, some activity is present when reconstituted with RPP21 and RPP29); Homo sapiens [Lai 2010a]
- physiological function (nuclear RNase P is required for transcription and processing of tRNA); Homo sapiens [Reiner 2011]
- physiological function (plastid RNase P RNA in the non-green alga is similar to those of their cyanobacterial ancestry); Porphyra purpurea [Ellis 2009]
- physiological function (ribonuclease P catalyzes the metal-dependent 5' end maturation of precursor tRNAs); Bacillus subtilis [Koutmou 2011]
- physiological function (ribonuclease P is a ribonucleoprotein complex involved in the processing of the 5'-leader sequence of precursor tRNA (pre-tRNA). RNaseP proteins are predominantly involved in optimization of the pRNA conformation, though they are individually dispensable for RNase P activity in vitro); Pyrococcus horikoshii [Terada 2006]
- physiological function (strong interaction between Rpp25 and Rpp20. Rpp20 and Rpp25 interact with the P3 arm of RNase MRP RNA in a highly synergic fashion. Rpp20 and Rpp25 interact with the P3 RNA as a heterodimer, which is formed prior to RNA binding. Association between Rpp20 and Rpp25 has no detectable influence on their secondary/tertiary structure. The association reaction results in a large loss of solvent-accessible area. N- and C-terminal regions of Rpp25 and the N-terminal tail of Rpp20 are not involved in mutual recognition); Homo sapiens [Hands-Taylor 2010]
- physiological function (the RNR motif of RNase P protein interacts with both catalytic RNA PRNA and pre-tRNA to stabilize an active conformer); Bacillus subtilis [Koutmou 2011]
- physiological function (the RNase P holoenzyme is composed of a single RNA (type A1 RNase P RNA) and a single small protein subunit. Bacterial RNase P RNAs are comprised of two independently evolving domains, separated by P7. The RNA upstream and downstream of P7 contains all of the essential catalytic sequences and structures (C-domain). Changes in the RNA bound at each end by the two strands of P7 (the loop of P7) alter substrate specificity (S-domain). The RNA subunit is associated with a single, small conservative protein, encoded by the rnpA gene, which has an unusual left-handed betaalphabeta crossover connection and a large central cleft); Escherichia coli [Ellis 2009]
- physiological function (the RNase P holoenzyme is composed of a single RNA (type A2 RNase P RNA, lacks P13 and P14) and a single small protein subunit. Bacterial RNase P RNAs are comprised of two independently evolving domains, separated by P7. The RNA upstream and downstream of P7 contains all of the essential catalytic sequences and structures (C-domain). Changes in the RNA bound at each end by the two strands of P7 (the loop of P7) alter substrate specificity (S-domain). The RNA subunit is associated with a single, small conservative protein, encoded by the rnpA gene, which has an unusual left-handed betaalphabeta crossover connection and a large central cleft); Cupriavidus necator [Ellis 2009]
- physiological function (the RNase P holoenzyme is composed of a single RNA (type A3 RNase P RNA, with an altered L15 internal loop, in which the substrate 3'-NCCA tail is recognized) and a single small protein subunit. Bacterial RNase P RNAs are comprised of two independently evolving domains, separated by P7. The RNA upstream and downstream of P7 contains all of the essential catalytic sequences and structures (C-domain). Changes in the RNA bound at each end by the two strands of P7 (the loop of P7) alter substrate specificity (S-domain). The RNA subunit is associated with a single, small conservative protein, encoded by the rnpA gene, which has an unusual left-handed betaalphabeta crossover connection and a large central cleft); Chlamydia trachomatis [Ellis 2009]
- physiological function (the RNase P holoenzyme is composed of a single RNA (type A4 RNase P RNA, with an altered L15) and a single small protein subunit. Bacterial RNase P RNAs are comprised of two independently evolving domains, separated by P7. The RNA upstream and downstream of P7 contains all of the essential catalytic sequences and structures (C-domain). Changes in the RNA bound at each end by the two strands of P7 (the loop of P7) alter substrate specificity (S-domain). The RNA subunit is associated with a single, small conservative protein, encoded by the rnpA gene, which has an unusual left-handed betaalphabeta crossover connection and a large central cleft); Synechococcus elongatus PCC 6301 [Ellis 2009]
- physiological function (the RNase P holoenzyme is composed of a single RNA (type A5 RNase P RNA, lacks P18) and a single small protein subunit. Bacterial RNase P RNAs are comprised of two independently evolving domains, separated by P7. The RNA upstream and downstream of P7 contains all of the essential catalytic sequences and structures (C-domain). Changes in the RNA bound at each end by the two strands of P7 (the loop of P7) alter substrate specificity (S-domain). The RNA subunit is associated with a single, small conservative protein, encoded by the rnpA gene, which has an unusual left-handed betaalphabeta crossover connection and a large central cleft); Chlorobium limicola [Ellis 2009]
- physiological function (the RNase P holoenzyme is composed of a single RNA (type B1 RNase P RNA) and a single small protein subunit. Bacterial RNase P RNAs are comprised of two independently evolving domains, separated by P7. The RNA upstream and downstream of P7 contains all of the essential catalytic sequences and structures (C-domain). Changes in the RNA bound at each end by the two strands of P7 (the loop of P7) alter substrate specificity (S-domain). The RNA subunit is associated with a single, small conservative protein, encoded by the rnpA gene, which has an unusual left-handed betaalphabeta crossover connection and a large central cleft); Bacillus subtilis [Ellis 2009]
- physiological function (the RNase P holoenzyme is composed of a single RNA (type B2 RNase P RNA, lacks P10.1) and a single small protein subunit. Bacterial RNase P RNAs are comprised of two independently evolving domains, separated by P7. The RNA upstream and downstream of P7 contains all of the essential catalytic sequences and structures (C-domain). Changes in the RNA bound at each end by the two strands of P7 (the loop of P7) alter substrate specificity (S-domain). The RNA subunit is associated with a single, small conservative protein, encoded by the rnpA gene, which has an unusual left-handed betaalphabeta crossover connection and a large central cleft); Mycoplasma hyopneumoniae [Ellis 2009]
- physiological function (the RNase P holoenzyme is composed of a single RNA (type B3 RNase P RNA, lacks P12) and a single small protein subunit. Bacterial RNase P RNAs are comprised of two independently evolving domains, separated by P7. The RNA upstream and downstream of P7 contains all of the essential catalytic sequences and structures (C-domain). Changes in the RNA bound at each end by the two strands of P7 (the loop of P7) alter substrate specificity (S-domain). The RNA subunit is associated with a single, small conservative protein, encoded by the rnpA gene, which has an unusual left-handed betaalphabeta crossover connection and a large central cleft); Mycoplasmopsis fermentans [Ellis 2009]
- physiological function (the RNase P holoenzyme is composed of a single RNA (type C RNase P RNA) and a single small protein subunit. Bacterial RNase P RNAs are comprised of two independently evolving domains, separated by P7. The RNA upstream and downstream of P7 contains all of the essential catalytic sequences and structures (C-domain). Changes in the RNA bound at each end by the two strands of P7 (the loop of P7) alter substrate specificity (S-domain). The RNA subunit is associated with a single, small conservative protein, encoded by the rnpA gene, which has an unusual left-handed betaalphabeta crossover connection and a large central cleft); Thermomicrobium roseum [Ellis 2009]
- physiological function (the RNase P holoenzyme is composed of a single RNA molecule (type A RNase P RNA) and several protein subunits); Methanothermobacter thermautotrophicus [Ellis 2009]
- physiological function (the RNase P holoenzyme is composed of a single RNA molecule (type M RNase P RNA, lacking P6, P8, P16 and P17) and several protein subunits); Methanocaldococcus jannaschii [Ellis 2009]
- physiological function (the RNase P holoenzyme is composed of a single RNA molecule (type T RNase P RNA, lacking the S-domain) and several protein subunits); Pyrobaculum aerophilum [Ellis 2009]
- physiological function (the enzyme RNase P is a tRNA processing enzyme. The enzyme can mediate inhibition of human cytomegalovirus gene expression and replication in U373MG cells, and the viral capsid formation, induced by engineered external guide sequences, overview. External guide sequences (EGSs) are RNA molecules that can bind to a target mRNA and direct ribonuclease P for specific cleavage of the target mRNA. Construction of EGS variants that efficiently direct human RNase P to cleave a target mRNA, coding for human cytomegalovirus capsid scaffolding protein and assemblin, in vitro. The EGS variant is about 40fold more active in directing human enzyme to cleave the mRNA in vitro than the EGS derived from a natural tRNA); Homo sapiens [Jiang 2012]
- physiological function (the enzyme catalyzes tRNA 5' maturation); Pyrococcus furiosus [Ma 2014]
- physiological function (the enzyme catalyzes the 5' end maturation of precursor tRNAs); Bacillus subtilis [Hsieh 2010]
- physiological function (the enzyme catalyzes the Mg2+-dependent 5'-maturation of precursor tRNAs); Methanothermobacter thermautotrophicus, Pyrococcus furiosus, Methanocaldococcus jannaschii [Chen 2010]
- physiological function (the enzyme catalyzes the maturation of the 5' end of precursor-tRNAs); Bacillus subtilis, Homo sapiens, Saccharomyces cerevisiae, Thermotoga maritima, Ostreococcus tauri, Arabidopsis thaliana [Howard 2013]
- physiological function (the enzyme catalyzes the maturation of the 5' end of precursor-tRNAs. Trypanosoma brucei proteinaceous enzyme PRORP1 can substitute for yeast nuclear RNase P in vivo. Proteinaceous PRORP1 catalyzes all of the other noncanonical, yet vital functions of nuclear yeast RNase P, which may include processing of non-canonical RNAs); Trypanosoma brucei [Howard 2013]
- physiological function (the enzyme is a ribonuleoprotein that catalyzes the processing of 5' leader sequences from tRNA precursors and other noncoding RNA in all living cells); Pyrococcus horikoshii [Ishihara 2012]
- physiological function (the enzyme is an RNA-based enzyme primarily responsible for 5'-end pre-tRNA processing); Thermotoga maritima [Reiter 2012]
- physiological function (the enzyme is an essential ribonucleoprotein enzyme that is responsible for catalyzing the maturation of the 5' end of transfer RNAs through site-specific hydrolysis of a phosphodiester bond in precursor tRNAs. The single enzyme processes the 5' ends of tRNA precursors in cells and organelles that carry out tRNA biosynthesis. Rates of ptRNA processing by RNase P are tuned for uniform specificity and consequently optimal coupling to precursor biosynthesis); Escherichia coli [Yandek 2013]
- physiological function (the enzyme is essential); Escherichia coli [Turrini 2012]
- physiological function (the enzyme is involved in maturation of the 5'-end of tRNA); Pyrococcus horikoshii [Gao 2017]
- physiological function (the enzyme is involved in the 5' end processing of pre-tRNAs); Mycobacterium tuberculosis [Singh 2016]
- physiological function (the enzyme is involved in the procvessing of the leader sequence of precursor tRNA); Pyrococcus horikoshii [Terada 2007]
- physiological function (the enzyme is involved maturation of tRNAs by endonucleolytic cleavage of the pre-tRNA); Acinetobacter baumannii [Davies-Sala 2018]
- physiological function (the enzyme is required for the initial separation of all seven valine tRNAs from three distinct polycistronic transcripts, the processing of the seven valine tRNAs in Escherichia coli demands special features of the enzyme. Processing of the valU polycistronic transcript is completely dependent on RNase P. Processing of the lysT polycistronic operon requires RNase P but is stimulated by RNase E, EC 3.1.26.12); Escherichia coli [Agrawal 2015]
- physiological function (the enzyme removes the 5'-leader sequence from tRNA precursors); Escherichia coli [Derksen 2015]
- physiological function (the holoenzyme consists of a single RNase P RNA associated with RNase P protein subunits); Escherichia coli [Lai 2010a]
- physiological function (the mitochondrial RNase P is devoid of any RNA, mitochondria make their RNase P of three proteins only. MRPP1 is involved in the methylation of G9 in mitochondria in addition to its role in mitochondrial RNase P. MRRP2 may contribute RNA binding activity to mitochondrial RNase P via its conserved NAD+-binding domain. In its C-terminal half MRPP3 displays a handful of amino acid residues strictly conserved in their identity and spacing and reminiscent of a metallonuclease's active site: three aspartates and a histidine, the latter proposed to be directly involved in catalysis); Homo sapiens [Holzmann 2009]
- physiological function (the mutant enzyme variant is more effective in HIV RNA sequence cleavage and reducing HIV-1 p24 expression and intracellular viral RNA level in cells than the wild-type ribozyme. A reduction of about 90% in viral RNA level and a reduction of 150fold in viral growth are observed in human H9 cells that express the mutant, while a reduction of less than 10% is observed in H9 cells that either do not express the ribozyme or produce a catalytically inactive ribozyme mutant); Escherichia coli [Zeng 2012]
- physiological function (the nuclear holoenzyme is comprised of protein subunits and RNase P RNA. In mitochondria, the usual RNA-containing RNase P is replaced by an enzyme composed of three proteins that are unrelated to RNase P enzymes in other systems (Rube Goldberg triad of unrelated proteins), but nevertheless are together responsible for the cleavage of pre-tRNA precursors); Homo sapiens [Ellis 2009]
- physiological function (the organism has distinct RNase P enzymes in the nucleus and mitochondria. The RNase P RNA from the mitochondrion is an example of a highly-derived (degenerate) mitochondrial RNase P RNA); Saccharomyces cerevisiae [Ellis 2009]
- physiological function (the principle task of the ubiquitous enzyme RNase P is the generation of mature tRNA 5'-ends by removing precursor sequences from tRNA primary transcripts); Bacillus subtilis, Thermus thermophilus, Escherichia coli, Aquifex aeolicus [Goessringer 2012]
- physiological function (the ribonucleoprotein endoribonuclease is responsible for 5' maturation of precursor tRNA); Solanum tuberosum [Singh 2013]
- physiological function (the stem loops of the RNase P RNA are required as binding sites for the proteins, their interactions are predominantly involved in stabilizing the active conformation of the enzyme); Pyrococcus horikoshii [Hara 2011]
- physiological function (the ubiquitous endonuclease RNase P is responsible for the 5' maturation of tRNA precursors. In Arabidopsis thaliana mitochondria and plastids, a single protein called proteinaceous RNase P, PRORP1, can perform the endonucleolytic maturation of tRNA precursors that defines RNase P activity. In addition, PRORP1 is able to cleave tRNA-like structures involved in the maturation of plant mitochondrial mRNAs); Arabidopsis thaliana [Gobert 2010]

Expression:
- down-regulated (RNase P RNA expression decreases during the stringent response induced by amino acid starvation/cis-acting sequences in the RNase P RNA promoter); Escherichia coli [McClain 2010a]
- down-regulated (RNase P-external guide sequence and short hairpin RNAi technologies have about equal levels of inhibition of RNase P protein subunits); Homo sapiens [Lundblad 2010]
- down-regulated (down-regulation of a single RNase P protein in cultured human cells results in a concomitant decrease of up to four other RNase P proteins (but not the RNase P RNA), likely due to transcriptional repression); Homo sapiens [Lai 2010a]
- up-regulated (Salmonella RNase P-based ribozyme sequence delivered in specific human cells, leads to substantial ribozyme expression. The M1GS RNAs appears to be exclusively expressed in the nuclei); synthetic construct [Bai 2010]
- up-regulated (when plasmids carrying the M1GS constructs are delivered to murine cytomegalovirus-infected mice by a hydrodynamic transfection procedure, the M1GS RNA is expressed in a substantial amount in the livers and spleens of the animals); Escherichia coli [Lundblad 2010]

Localisation:
- eukaryotic cells may contain multiple RNase P activities, a nucear type as well as enzyme species in mitochondria and chloroplasts; Homo sapiens, Saccharomyces cerevisiae, Xenopus laevis, Schizosaccharomyces pombe [Pace 1990]
- in plants, the localization of PRORP1 in chloroplast and mitochondria differs from PRORP2 and 3 in the nucleus; Arabidopsis thaliana [Howard 2013]
- not detectable in nucleoplasm; Homo sapiens [Koski 1976]
- subcellular localization of different enzyme forms; Homo sapiens, Saccharomyces cerevisiae [Xiao 2001]
- the chloroplast and mitochondrial genomes of Ostreococcus tauri encode distinct individual RNase P RNA genes and the nucleus encodes both a bacterial-like RNase P protein component, and a proteinaceous RNase P enzyme; Ostreococcus tauri [Howard 2013]
- Cajal body (contains protein subunits Rpp29 and Rpp38); Homo sapiens [Jarrous 2002]
- chloroplast; Cyanophora paradoxa, Spinacia oleracea, Nicotiana tabacum, Porphyra purpurea, Ostreococcus tauri, Chlamydomonas reinhardtii [Xiao 2002, Gopalan 2002, Thomas 2000a, Lundblad 2010, Ellis 2009, Howard 2013, Bonnard 2016]
- chloroplast (PRORP1); Arabidopsis thaliana [Gobert 2010, Howard 2013]
- chloroplast (enzyme form might be RNA-independent); Spinacia oleracea [Xiao 2001]
- cyanelle; Cyanophora paradoxa [Cordier 1999]
- cytoplasm; Homo sapiens, Trypanosoma sp., Leishmania sp., Saccharomyces cerevisiae [Koski 1976, Gopalan 2002, Marvin 2009]
- cytoplasm (RNA subunit H1); Homo sapiens [Jarrous 2002]
- cytosol; Rattus norvegicus [Jayanthi 1992]
- mitochondrion; Saccharomyces cerevisiae, Homo sapiens, Aspergillus nidulans, Cyanophora paradoxa, Trypanosoma sp., Leishmania sp., Escherichia coli, Giardia intestinalis, Porphyra purpurea, Reclinomonas americana, Ostreococcus tauri, Chlamydomonas reinhardtii [Hollingsworth 1986, Doersen 1985, Lee 1996, Xiao 2002, Gopalan 2002, Perederina 2007, Walker 2008, Holzmann 2008, Lai 2010a, Holzmann 2009, Lundblad 2010, Mohanty 2010, Ellis 2009, Marvin 2009, Howard 2013, Bonnard 2016]
- mitochondrion (PRORP1); Arabidopsis thaliana [Gobert 2010, Howard 2013]
- mitochondrion (RNase P and RNase MRP); Homo sapiens, Saccharomyces cerevisiae [Jarrous 2002]
- mitochondrion (RNases P and MRP); Homo sapiens [Xiao 2002]
- mitochondrion (RNases P and MRP, enzyme consists of RNA component Rpm1r and protein component Rpm2p, the latter is required for the processing of the first); Saccharomyces cerevisiae [Xiao 2002]
- mitochondrion (all putative components of the enzyme are encoded by the nucleus); Homo sapiens [Rossmanith 1998]
- mitochondrion (isozyme PRORP2); Trypanosoma brucei [Howard 2013]
- mitochondrion (mitochondrial enzyme form of RNase MRP); Homo sapiens [Xiao 2001]
- mitochondrion (mitochondrial ribozyme form); Saccharomyces cerevisiae [Xiao 2001]
- mitochondrion (mtRNase P); Trypanosoma brucei [Salavati 2001]
- mitochondrion (the RNA subunits of the mitochondrial and nuclear enzymes are identical); Homo sapiens [Gopalan 2002]
- mitochondrion (the enzyme is composed of two proteins, protein PRORP2 is localized to the branched trypanosomatid mitochondrion and has a cleavable N-terminal targeting sequence); Trypanosoma brucei [Taschner 2012]
- nucleolus; Homo sapiens, Saccharomyces cerevisiae [Reiner 2008, Coughlin 2008]
- nucleolus (RNase MRP); Homo sapiens, Saccharomyces cerevisiae [Xiao 2002]
- nucleolus (RNase P, all subunits); Homo sapiens [Jarrous 2002]
- nucleolus (nucleolar enzyme form of RNase MRP); Homo sapiens [Xiao 2001]
- nucleolus (the enzyme is composed of a catalytic RNA and two proteins, protein PRORP1 is largely confined to the single central nucleolus of the nuclei and only weak in the nucleoplasm); Trypanosoma brucei [Taschner 2012]

References:
[Pace 1990] Pace, N.R.; Smith, D. Ribonuclease P: function and variation (1990), J. Biol. Chem., 265, 3587-3590.
[Koski 1976] Koski, R.A.; Bothwell, A.L.M.; Altman, S. Identification of a ribonuclease P-like activity from human KB cells (1976), Cell, 9, 101-116.
[Hollingsworth 1986] Hollingsworth, M.J.; Martin, N.C. RNase P activity in the mitochondria of Saccharomyces cerevisiae depends on both mitochondrion and nucleus-encoded components (1986), Mol. Cell. Biol., 6, 1058-1064.
[Doersen 1985] Doersen, C.J.; Guerrier-Takada, C.; Altman, S.; Attardi, G. Characterization of an RNase P activity from HeLa cell mitochondria. Comparison with the cytosol RNase P activity (1985), J. Biol. Chem., 260, 5942-5949.
[Jayanthi 1992] Jayanthi, G.P.; van Tuyle, G.C. Characterization of ribonuclease P isolated from rat liver cytosol (1992), Arch. Biochem. Biophys., 296, 264-270.
[Cordier 1999] Cordier, A.; Schoen, A. Cyanelle RNase P: RNA structure analysis and holoenzyme properties of an organellar ribonucleoprotein enzyme (1999), J. Mol. Biol., 289, 9-20.
[Lee 1996] Lee, Y.C.; Lee, B.J.; Hwang, D.S.; Kang, H.S. Purification and characterization of mitochondrial ribonuclease P from Aspergillus nidulans (1996), Eur. J. Biochem., 235, 289-296.
[Rossmanith 1998] Rossmanith, W.; Karwan, R.M. Characterization of human mitochondrial RNase P: novel aspects in tRNA processing (1998), Biochem. Biophys. Res. Commun., 247, 234-241.
[Xiao 2002] Xiao, S.; Scott, F.; Fierke, C.A.; Engelke, D.R. Eukaryotic ribonuclease P: a plurality of ribonucleoprotein enzymes (2002), Annu. Rev. Biochem., 71, 165-189.
[Gopalan 2002] Gopalan, V.; Vioque, A.; Altman, S. RNase P: variations and uses (2002), J. Biol. Chem., 277, 6759-6762.
[Xiao 2001] Xiao, S.; Houser-Scott, F.; Engelke, D.R. Eukaryotic ribonuclease P: increased complexity to cope with the nuclear pre-tRNA pathway (2001), J. Cell. Physiol., 187, 11-20.
[Salavati 2001] Salavati, R.; Panigrahi, A.K.; Stuart, K.D. Mitochondrial ribonuclease P activity of Trypanosoma brucei (2001), Mol. Biochem. Parasitol., 115, 109-117.
[Thomas 2000a] Thomas, B.C.; Li, X.; Gegenheimer, P. Chloroplast ribonuclease P does not utilize the ribozyme-type pre-tRNA cleavage mechanism (2000), RNA, 6, 545-553.
[Jarrous 2002] Jarrous, N. Human ribonuclease P: subunits, function, and intranuclear localization (2002), RNA, 8, 1-7.
[Perederina 2007] Perederina, A.; Esakova, O.; Koc, H.; Schmitt, M.E.; Krasilnikov, A.S. Specific binding of a Pop6/Pop7 heterodimer to the P3 stem of the yeast RNase MRP and RNase P RNAs (2007), RNA, 13, 1648-1655.
[Walker 2008] Walker, S.C.; Engelke, D.R. A protein-only RNase P in human mitochondria (2008), Cell, 135, 412-414.
[Holzmann 2008] Holzmann, J.; Frank, P.; Loeffler, E.; Bennett, K.L.; Gerner, C.; Rossmanith, W. RNase P without RNA: identification and functional reconstitution of the human mitochondrial tRNA processing enzyme (2008), Cell, 135, 462-474.
[Reiner 2008] Reiner, R.; Krasnov-Yoeli, N.; Dehtiar, Y.; Jarrous, N. Function and assembly of a chromatin-associated RNase P that is required for efficient transcription by RNA polymerase I (2008), PLoS ONE, 3, e4072.
[Coughlin 2008] Coughlin, D.J.; Pleiss, J.A.; Walker, S.C.; Whitworth, G.B.; Engelke, D.R. Genome-wide search for yeast RNase P substrates reveals role in maturation of intron-encoded box C/D small nucleolar RNAs (2008), Proc. Natl. Acad. Sci. USA, 105, 12218-12223.
[Lai 2010a] Lai, L.B.; Vioque, A.; Kirsebom, L.A.; Gopalan, V. Unexpected diversity of RNase P, an ancient tRNA processing enzyme: challenges and prospects (2010), FEBS Lett., 584, 287-296.
[Xu 2009] Xu, Y.; Amero, C.D.; Pulukkunat, D.K.; Gopalan, V.; Foster, M.P. Solution structure of an archaeal RNase P binary protein complex: formation of the 30-kDa complex between Pyrococcus furiosus RPP21 and RPP29 is accompanied by coupled protein folding and highlights critical features for protein-protein and protein-RNA in (2009), J. Mol. Biol., 393, 1043-1055.
[McClain 2010a] McClain, W.H.; Lai, L.B.; Gopalan, V. Trials, travails and triumphs: an account of RNA catalysis in RNase P (2010), J. Mol. Biol., 397, 627-646.
[Holzmann 2009] Holzmann, J.; Rossmanith, W. tRNA recognition, processing, and disease: hypotheses around an unorthodox type of RNase P in human mitochondria (2009), Mitochondrion, 9, 284-288.
[Lundblad 2010] Lundblad, E.W.; Altman, S. Inhibition of gene expression by RNase P (2010), New Biotechnol., 27, 212-221.
[Hands-Taylor 2010] Hands-Taylor, K.L.; Martino, L.; Tata, R.; Babon, J.J.; Bui, T.T.; Drake, A.F.; Beavil, R.L.; Pruijn, G.J.; Brown, P.R.; Conte, M.R. Heterodimerization of the human RNase P/MRP subunits Rpp20 and Rpp25 is a prerequisite for interaction with the P3 arm of RNase MRP RNA (2010), Nucleic Acids Res., 38, 4052-4066.
[Mohanty 2010] Mohanty, B.K.; Kushner, S.R. Processing of the Escherichia coli leuX tRNA transcript, encoding tRNA(Leu5), requires either the 3-->5 exoribonuclease polynucleotide phosphorylase or RNase P to remove the Rho-independent transcription terminator (2010), Nucleic Acids Res., 38, 597-607.
[Bai 2010] Bai, Y.; Li, H.; Vu, G.P.; Gong, H.; Umamoto, S.; Zhou, T.; Lu, S.; Liu, F. Salmonella-mediated delivery of RNase P-based ribozymes for inhibition of viral gene expression and replication in human cells (2010), Proc. Natl. Acad. Sci. USA, 107, 7269-7274.
[Ellis 2009] Ellis, J.; Brown, J. The RNase P family (2009), RNA Biol., 6, 362-369.
[Marvin 2009] Marvin, M.C.; Engelke, D.R. RNase P: increased versatility through protein complexity? (2009), RNA Biol., 6, 40-42.
[Hara 2011] Hara, T.; Terada, A.; Yamaguchi, H.; Nakashima, T.; Kakuta, Y.; Kimura, M. The contribution of peripheral stem-loops to the catalytic activity of archaeal RNase P RNA from Pyrococcus horikoshii OT3 (2011), Biosci. Biotechnol. Biochem., 75, 816-819.
[Hsieh 2010] Hsieh, J.; Koutmou, K.S.; Rueda, D.; Koutmos, M.; Walter, N.G.; Fierke, C.A. A divalent cation stabilizes the active conformation of the B. subtilis RNase P x pre-tRNA complex: a role for an inner-sphere metal ion in RNase P (2010), J. Mol. Biol., 400, 38-51.
[Gobert 2010] Gobert, A.; Gutmann, B.; Taschner, A.; Goessringer, M.; Holzmann, J.; Hartmann, R.K.; Rossmanith, W.; Giege, P. A single Arabidopsis organellar protein has RNase P activity (2010), Nat. Struct. Mol. Biol., 17, 740-744.
[Jarrous 2010] Jarrous, N.; Gopalan, V. Archaeal/eukaryal RNase P: subunits, functions and RNA diversification (2010), Nucleic Acids Res., 38, 7885-7894.
[Reiner 2011] Reiner, R.; Alfiya-Mor, N.; Berrebi-Demma, M.; Wesolowski, D.; Altman, S.; Jarrous, N. RNA binding properties of conserved protein subunits of human RNase P (2011), Nucleic Acids Res., 39, 5704-5714.
[Kazantsev 2011] Kazantsev, A.V.; Rambo, R.P.; Karimpour, S.; Santalucia, J.; Tainer, J.A.; Pace, N.R. Solution structure of RNase P RNA (2011), RNA, 17, 1159-1171.
[Koutmou 2011] Koutmou, K.S.; Day-Storms, J.J.; Fierke, C.A. The RNR motif of B. subtilis RNase P protein interacts with both PRNA and pre-tRNA to stabilize an active conformer (2011), RNA, 17, 1225-1235.
[Terada 2007] Terada, A.; Yoshida, T.; Kimura, M. Identification of nucleotide residues essential for RNase P activity from the hyperthermophilic archaeon Pyrococcus horikoshii OT3 (2007), Biosci. Biotechnol. Biochem., 71, 1940-1945.
[Terada 2006] Terada, A.; Honda, T.; Fukuhara, H.; Hada, K.; Kimura, M. Characterization of the archaeal ribonuclease P proteins from Pyrococcus horikoshii OT3 (2006), J. Biochem., 140, 293-298.
[Ma 2014] Ma, X.; Lai, L.B.; Lai, S.M.; Tanimoto, A.; Foster, M.P.; Wysocki, V.H.; Gopalan, V. Uncovering the stoichiometry of Pyrococcus furiosus RNase P, a multi-subunit catalytic ribonucleoprotein complex, by surface-induced dissociation and Ion mobility mass spectrometry (2014), Angew. Chem. Int. Ed. Engl., 53, 11483-11487.
[Ishihara 2012] Ishihara, M.; Nishimoto, E.; Yamashita, S.; Kakuta, Y.; Kimura, M. A distinct binding mode of archaeal ribonuclease P proteins to RNA (2012), Biosci. Biotechnol. Biochem., 76, 2335-2337.
[Taschner 2012] Taschner, A.; Weber, C.; Buzet, A.; Hartmann, R.K.; Hartig, A.; Rossmanith, W. Nuclear RNase P of Trypanosoma brucei: a single protein in place of the multicomponent RNA-protein complex (2012), Cell Rep., 2, 19-25.
[Yandek 2013] Yandek, L.E.; Lin, H.C.; Harris, M.E. Alternative substrate kinetics of Escherichia coli ribonuclease P: determination of relative rate constants by internal competition (2013), J. Biol. Chem., 288, 8342-8354.
[Singh 2013] Singh, A.; Chand, D.; Pattanayak, D. Purification and characterization of potato ribonuclease P (2013), J. Plant Biochem. Biotechnol., 22, 425-433.
[Goessringer 2012] Goessringer, M.; Helmecke, D.; Hartmann, R.K. Characterization of RNase P RNA activity (2012), Methods Mol. Biol., 848, 61-72.
[Chen 2010] Chen, W.Y.; Pulukkunat, D.K.; Cho, I.M.; Tsai, H.Y.; Gopalan, V. Dissecting functional cooperation among protein subunits in archaeal RNase P, a catalytic ribonucleoprotein complex (2010), Nucleic Acids Res., 38, 8316-8327.
[Reiter 2012] Reiter, N.J.; Osterman, A.K.; Mondragon, A. The bacterial ribonuclease P holoenzyme requires specific, conserved residues for efficient catalysis and substrate positioning (2012), Nucleic Acids Res., 40, 10384-10393.
[Agrawal 2015] Agrawal, A.; Mohanty, B.K.; Kushner, S.R. Processing of the seven valine tRNAs in Escherichia coli involves novel features of RNase P (2015), Nucleic Acids Res., 42, 11166-11179.
[Turrini 2012] Turrini, P.C.; Loveland, J.L.; Dorit, R.L. By any other name: heterologous replacement of the Escherichia coli RNase P protein subunit has in vivo fitness consequences (2012), PLoS ONE, 7, e32456.
[Zeng 2012] Zeng, W.; Chen, Y.C.; Bai, Y.; Trang, P.; Vu, G.P.; Lu, S.; Wu, J.; Liu, F. Effective inhibition of human immunodeficiency virus 1 replication by engineered RNase P ribozyme (2012), PLoS ONE, 7, e51855.
[Howard 2013] Howard, M.J.; Liu, X.; Lim, W.H.; Klemm, B.P.; Fierke, C.A.; Koutmos, M.; Engelke, D.R. RNase P enzymes: divergent scaffolds for a conserved biological reaction (2013), RNA Biol., 10, 909-914.
[Jiang 2012] Jiang, X.; Chen, Y.C.; Gong, H.; Trang, P.; Lu, S.; Liu, F. Ribonuclease P-mediated inhibition of human cytomegalovirus gene expression and replication induced by engineered external guide sequences (2012), RNA Biol., 9, 1186-1195.
[Gao 2017] Gao, X.; Oshima, K.; Ueda, T.; Nakashima, T.; Kimura, M. A three-dimensional model of RNase P in the hyperthermophilic archaeon Pyrococcus horikoshii OT3 (2017), Biochem. Biophys. Res. Commun., 493, 1063-1068 .
[Niland 2016] Niland, C.N.; Zhao, J.; Lin, H.C.; Anderson, D.R.; Jankowsky, E.; Harris, M.E. Determination of the specificity landscape for ribonuclease P processing of precursor tRNA 5 leader sequences (2016), ACS Chem. Biol., 11, 2285-2292 .
[Derksen 2015] Derksen, M.; Mertens, V.; Pruijn, G.J. RNase P-mediated sequence-specific cleavage of RNA by engineered external guide sequences (2015), Biomolecules, 5, 3029-3050 .
[Davies-Sala 2018] Davies-Sala, C.; Jani, S.; Zorreguieta, A.; Tolmasky, M.E. Identification of the Acinetobacter baumannii ribonuclease P catalytic subunit cleavage of a target mRNA in the presence of an external guide sequence (2018), Front. Microbiol., 9, 2408 .
[Singh 2016] Singh, A.; Ramteke, A.K.; Afroz, T.; Batra, J.K. Insight into the role of histidine in RNR motif of protein component of RNase P of M. tuberculosis in catalysis (2016), IUBMB Life, 68, 178-189 .
[Bonnard 2016] Bonnard, G.; Gobert, A.; Arrive, M.; Pinker, F.; Salinas-Giege, T.; Giege, P. Transfer RNA maturation in Chlamydomonas mitochondria, chloroplast and the nucleus by a single RNase P protein (2016), Plant J., 87, 270-280 .